Organism: Brucella suis (strain ATCC 23445 / NCTC 10510)

Member: Anhydro-N-acetylmuramic acid kinase, gene anmK (BSUIS_A0967), UniProt B0CLQ0, EC 2.7.1.170
  1,6-anhydro-N-acetyl-beta-muramate + ATP + H2O = N-acetyl-D-muramate 6-phosphate + ADP + H(+) [RHEA:24952]
  Evidence for the pathway: by sequence model

Pathway: 1,6-anhydro-N-acetylmuramate degradation (amino-sugar metabolism) in Brucella suis (strain ATCC 23445 / NCTC 10510).
